Pathway figure: NFKB (nuclear factorKB) drives the transcription of pro-IL1B, and the NLRP3 inflammasome controls the formation of mature IL1B
Paper: The Wnt Signaling Pathway and the Development of Bronchopulmonary Dysplasia. Krithika Lingappan, et al. Am J Respir Crit Care Med. 2020 May 15;201(10):1174-1176. PMC7233338, Figure 1
Automatic matches of the figure's words to Homo sapiens gene names (unchecked): SHH, TGFB1, TGFB2, TGFB3, NOTCH2, NOTCH4, NOTCH1, NOTCH3, NLRP3, WNT1, WNT5A, WNT6, WNT7A, WNT8A, WNT8B, WNT10B, WNT2B, WNT16, WNT2, WNT3, WNT7B, WNT11, WNT9A, WNT9B, WNT4, WNT10A, WNT5B, WNT3A, IL18, CLU, AKR1C4, C2, IL1RN

Caption: NFκB (nuclear factor-κB) drives the transcription of pro-IL1β, and the NLRP3 inflammasome controls the formation of mature IL1β. IL1β increases the expression of Wnt5a in the mesenchyme, leading to increased Wnt signaling in type 2 alveolar epithelial cells. Wnt5a expression can also be increased by several other signaling pathways such as Hedgehog, TGFβ, and Notch. The mechanisms leading to impaired alveolar development secondary to increased Wnt signaling in the pulmonary mesenchyme and type 2 alveolar epithelial cells still need to be elucidated.
